ARHGAP1 (Rho GTPase activating protein 1)
Signalling relations curated in SPIKE. Organism: Homo sapiens.

- Member of: RhoGAPs (family)
- Interacts with: WAS (IP) [PMID 16189514]; CDC42 (IP) [PMID 9846874, 16189514]; RHOC (IP) [PMID 16189514]; RHOA (IP) [PMID 11927263, 16189514]; SRC (IP) [PMID 16189514]; BNIP2 (IP) [PMID 16189514]; RASA1 (IP) [PMID 16189514]